An Evolving Understanding of the Basis and Management of Vascular Complications of COVID-19: Where Do We Go From Here?
An Evolving Understanding of the Basis and Management of Vascular Complications of COVID-19: Where Do We Go From Here?. Yishay Szekely, et al. Can J Cardiol. 2023 Mar 24  PMC10036296, F1

Pathophysiological mechanisms involved in COVID-19 vascular dysfunction and coagulopathy. During infection, SARS-CoV-2 gains entry to human cells via interaction of its spike protein with the angiotensin-converting enzyme 2 (ACE2) receptor. Downregulation of ACE2 activity, related accumulation of angiotensin-II, and upregulation of the kallikrein-bradykinin pathway with a marked reduction in pericytes through apoptosis of infected cells contribute to the thromboinflammatory process. The diseased endothelium harms vascular integrity with consequent vascular leakage and vasoconstriction that induce ischemia and apoptosis. This leads to macrophage and complement activation, and further leukocyte recruitment. Amplification loops of the inflammatory response ensue, with overproduction of cytokines and immune mediators. At the time of endothelial injury and the consequent inflammatory response, exposure of a thrombogenic basement membrane can trigger coagulation pathways. Activation of the clotting cascade involves recruitment of platelets and release of trophic cytokines and procoagulant mediators, which are further enhanced by the expression of adhesion proteins (including P-selectin, von Willebrand factor, and fibrinogen), increase in tissue factor activity, and suppression of fibrinolysis and thrombomodulin that ultimately results in thrombosis. Elevated inflammatory markers and hematological derangements such as thrombocytopenia and high levels of D-dimer and other fibrin breakdown products correlate with greater mortality risk and adverse outcomes. CRP, C-reactive protein; DVT, deep vein thrombosis; ICAM, intercellular adhesion molecule; IL, interleukin; MI, myocardial infarction; PE, pulmonary embolism; TNF, tumour necrosis factor; VWF, von Willebrand factor.

Candidate Homo sapiens genes, from OCR of the figure and alias matching: ACE2, ICAM1, VWF, CRP
